N-terminal acetyltransferase A complex catalytic subunit ARD1 (ARD1, YHR013C, UniProt P07347); also called NatA complex subunit ARD1, Arrest-defective protein 1

Organism: Saccharomyces cerevisiae S288C
EC: 2.3.1.255
Location: Cytoplasm
General function: Involved in N-acetyltransferase activity
Specific function: Catalytic component of the NatA N-terminal acetyltransferase, which catalyzes acetylation of proteins beginning with Met-Ser, Met-Gly and Met-Ala. N-acetylation plays a role in normal eukaryotic translation and processing, protect against proteolytic degradation and protein turnover

Metabolites:
Coenzyme A; Acetyl-CoA

Gene Ontology:
Function: transferase activity, transferring acyl groups; transferase activity, transferring acyl groups other than amino-acyl groups; acyltransferase activity; acetyltransferase activity; N-acetyltransferase activity; catalytic activity; transferase activity
Process: metabolic process

References:
PMID 3907857, PMID 8091229, PMID 17322287, PMID 2551674, PMID 1600941, PMID 14517307, PMID 14562095, PMID 14562106